MNXR201845: reaction in the MetaNetX namespace

Reaction: S-adenosyl-L-homocysteine + luteolin 4',7-dimethyl ether = S-adenosyl-L-methionine + diosmetin
Mass and charge balanced.
Compounds:
- S-adenosyl-L-homocysteine (MNXM1102167; chebi:57856), C14H20N6O5S, charge 0, SMILES NC1=NC=NC2=C1N=CN2[C@@H]1O[C@H](CSCC[C@H]([NH3+])C(=O)[O-])[C@@H](O)[C@H]1O
- luteolin 4',7-dimethyl ether (MNXM76591; chebi:192751), C17H14O6, charge 0, SMILES COC1=CC2=C(C(=O)C=C(C3=CC=C(OC)C(O)=C3)O2)C(O)=C1
- S-adenosyl-L-methionine (MNXM1363767; chebi:59789), C15H23N6O5S, charge 1, SMILES C[S+](CC[C@H]([NH3+])C(=O)[O-])C[C@H]1O[C@@H](N2C=NC3=C2N=CN=C3N)[C@H](O)[C@@H]1O
- diosmetin (MNXM51090; chebi:192749), C16H11O6, charge -1, SMILES COC1=CC=C(C2=CC(=O)C3=C(C=C([O-])C=C3O)O2)C=C1O

The same reaction in each source database:
- Rhea 73103: diosmetin + S-adenosyl-L-methionine = luteolin 4',7-dimethyl ether + S-adenosyl-L-homocysteine
